Pathway figure: Metabolic schemes of glycerol catabolism in the used strains
Paper: Saccharomyces cerevisiae exhibiting a modified route for uptake and catabolism of glycerol forms significant amounts of ethanol from this carbon source considered as ‘non-fermentable’. Maximilian R. Aßkamp, et al. Biotechnol Biofuels. 2019;12:257. PMC6822349, F1

Caption: Metabolic schemes of glycerol catabolism in the used strains. a Glycerol catabolism (from glycerol to dihydroxyacetone phosphate) in the S. cerevisiae wild-type strain CBS 6412-13A and in engineered derivatives in which a heterologous aquaglyceroporin (CBS 6412-13A FPS1) and/or the DHA pathway was established (CBS DHA and CBS DHA FPS1). b Conversion of dihydroxyacetone phosphate to pyruvate (glycolysis), of pyruvate to carbon dioxide (pyruvate dehydrogenase and TCA cycle) and of pyruvate to ethanol (alcoholic fermentation). Ethanol formation has been demonstrated to only occur in strains that carry the DHA pathway as described in the main text. Dotted arrows indicate the expression of a heterologous gene and the metabolic reaction catalyzed by the respective gene product. The bold arrows indicate the overexpression of an endogenous gene (DAK1); and the dashed arrows represent metabolic conversions that consist of more than one enzymatic reaction. Metabolites: 1,3-BPG: 1,3-bisphosphoglycerate; l-G3P: l-glycerol-3-phosphate; DHA: dihydroxyacetone; DHAP: dihydroxyacetone phosphate; Genes: CjFPS1: FPS1 homolog (aquaglyceroporin) from C. jadinii; GUT1: glycerol kinase; GUT2: mitochondrial (membrane bound) FAD-dependent l-G3P dehydrogenase; DAK1/DAK2: DHA kinase (DAK1oe: DAK1 overexpression), Opgdh: glycerol dehydrogenase from O. parapolymorpha; STL1: glycerol/H+ symporter.
